Curated chemical-gene interactions, Comparative Toxicogenomics Database
Organism: Oryctolagus cuniculus

The compound results in increased activity of protein:
- MAOB (PMID 17561096)

Compound: phenethylamine (MeSH C029261)
